Dermatan-NacGal (cpd26949) in ModelSEED biochemistry

formula C8H13NO6R2, charge 0; SMILES *O[C@@H]1O[C@H](CO)[C@H](O)[C@H](O*)[C@H]1NC(C)=O

Synonyms: [dermatan] containing N-acetyl-D-galactosamine; [dermatan]-N-acetylgalactosamine

MetaCyc Dermatan-NacGal

Formed in:
- H2O + DERMATAN-L-IDURONATE <=> IdoA + Dermatan-NacGal (rxn17991, EC 3.2.1.76)
- H2O + Dermatan-Sulfate <=> IdoA + Dermatan-NacGal (rxn44975, EC 3.2.1.76)
Consumed in:
- 3-phosphoadenylylsulfate + Dermatan-NacGal <=> Adenosine 3-5-bisphosphate + H+ + Dermatan-NAcGal-4-sulfates (rxn21939, EC 2.8.2.35)